Removal of the Flap Intermediate from the C-strand
Signed pathway graph from Reactome. Organism: Homo sapiens.
Genes (2): DNA2, FEN1

- FEN1 activates or gives rise to (+) Processive complex loaded on telomere:nicked DNA from adjacent Okazaki fragments
- DNA2 is released or formed from Processive complex loaded on telomere:Okazaki fragment:Flap:RPA heterotrimer:dna2
- Processive complex loaded on telomere:Okazaki fragment:Flap:RPA heterotrimer:dna2 is a complex of DNA2, Processive complex loaded on telomere:Okazaki fragment:Flap:RPA heterotrimer
- UMP is released or formed from Processive complex loaded on telomere:Okazaki fragment:Flap:RPA heterotrimer:dna2
- GMP is released or formed from Processive complex loaded on telomere:Okazaki fragment:Flap:RPA heterotrimer:dna2
- AMP is released or formed from Processive complex loaded on telomere:Okazaki fragment:Flap:RPA heterotrimer:dna2
- CMP is released or formed from Processive complex loaded on telomere:Okazaki fragment:Flap:RPA heterotrimer:dna2
- RPA heterotrimer is a complex of Processive complex loaded on telomere:Okazaki fragment:Flap:RPA heterotrimer:dna2
- Processive complex loaded on telomere:Okazaki fragment:Flap:RPA heterotrimer is a complex of RPA heterotrimer, Processive complex loaded on telomere:Okazaki fragment:Flap
- Processive complex loaded on telomere:Okazaki fragments:Remaining Flap is a complex of Processive complex loaded on telomere:Okazaki fragment:Flap:RPA heterotrimer:dna2
- Processive complex loaded on telomere:Okazaki fragments:Remaining Flap activates or gives rise to (+) Processive complex loaded on telomere:nicked DNA from adjacent Okazaki fragments